Reaction: acetyl-CoA (MNXM1104266) + H(+) (MNXM1) + 3-phenylpyruvate (MNXM730221) + H2O (WATER) = 2-Benzylmalate (MNXM1106794) + CoA (MNXM727276)
Mass and charge balanced.
Compounds:
- acetyl-CoA (MNXM1104266; chebi:57288), C23H34N7O17P3S, charge -4, SMILES CC(=O)SCCNC(=O)CCNC(=O)[C@H](O)C(C)(C)COP(=O)([O-])OP(=O)([O-])OC[C@H]1O[C@@H](N2C=NC3=C2N=CN=C3N)[C@H](O)[C@@H]1OP(=O)([O-])[O-]
- H(+) (MNXM1; mnx:PROTON), H, charge 1, SMILES [H+]
- 3-phenylpyruvate (MNXM730221; chebi:18005), C9H7O3, charge -1, SMILES O=C([O-])C(=O)CC1=CC=CC=C1
- H2O (WATER; mnx:WATER), H2O, charge 0, SMILES [H]O[H]
- 2-Benzylmalate (MNXM1106794; chebi:181931), C11H12O5, charge 0, SMILES O=C(O)C[C@](O)(CC1=CC=CC=C1)C(=O)O
- CoA (MNXM727276; chebi:57287), C21H32N7O16P3S, charge -4, SMILES CC(C)(COP(=O)([O-])OP(=O)([O-])OC[C@H]1O[C@@H](N2C=NC3=C2N=CN=C3N)[C@H](O)[C@@H]1OP(=O)([O-])[O-])[C@@H](O)C(=O)NCCC(=O)NCCS

The same reaction in each source database:
- KEGG: Phenylpyruvate + Acetyl-CoA + H2O <=> 2-Benzylmalic acid + CoA
- MetaCyc: 3-phenyl-2-oxopropanoate + acetyl-CoA + H2O => 2-benzyl-2-hydroxybutanedioate + coenzyme A + H+
- ModelSEED: H2O + Acetyl-CoA + Phenylpyruvate = CoA + H+ + 2-Benzylmalic acid
- ModelSEED: H2O + Acetyl-CoA + Phenylpyruvate = CoA + H+ + 2-benzyl-2-hydroxybutanedioate

Names: acetyl-CoA:phenylpyruvate C-acetyltransferase (thioester-hydrolysing, carboxymethyl-forming)
EC numbers: 2.3.3; 2.3.3.-
Source identifiers: KEGG R10500, MetaCyc RXN-14462, ModelSEED rxn40284, ModelSEED rxn46313
MetaNetX MNXR191888
